Molybdopterin biosynthesis in Rhizobium etli (strain ATCC 51251 / DSM 11541 / JCM 21823 / NBRC 15573 / CFN 42)

Class: Cofactor biosynthesis

Member: GTP 3',8-cyclase, gene moaA (RHE_CH02392), UniProt Q2K7L4, EC 4.1.99.22
  GTP + AH2 + S-adenosyl-L-methionine = (8S)-3',8-cyclo-7,8-dihydroguanosine 5'-triphosphate + 5'-deoxyadenosine + L-methionine + A + H(+) [RHEA:49576]
  Cofactors: [4Fe-4S] cluster
  Evidence for the pathway: by sequence model
